The Corynebacterial Porin B (PorB) Family (TC 1.B.41)

Transporter Classification Database family. Class 1: Channels/Pores; subclass 1.B: β-Barrel Porins. 6 transport systems.

1.B.41.1.1  Outer mycolate membrane porin, PorBAcid fast high G+C Gram-positive bacteriaPorB of Corynebacterium glutamicum (CAD79638)
Substrates: mycolate ester
Protein: Q8NRS3 - PorB - Corynebacterium glutamicum (Brevibacterium flavum) - 1 TMS - Cell inner membrane / Multi-pass membrane protein
Structures: 2VQG, 2VQH, 2VQK, 2VQL
PMIDs: 12948626, 14622416
Pfam: PF11565

1.B.41.1.2  Outer mycolate membrane porin, PorCAcid fast high G+C Gram-positive bacteriaPorC of Corynebacterium glutamicum (BAB98364)
Substrates: mycolate ester
Protein: Q8NRS4 - PorC - Corynebacterium glutamicum (Brevibacterium flavum) - 1 TMS - Cell inner membrane / Multi-pass membrane protein
Pfam: PF11565

1.B.41.1.3  PorB homologue
Example: PortB homologue of Corynebacterium aurimucosum (C3PFA5) [Corynebacteria]
Protein: C3PFA5 - Putative membrane protein - Corynebacterium aurimucosum (strain ATCC 700975 / DSM 44827 / CN-1) - 1 TMS

1.B.41.1.4  PorB homologue
Example: PorB homologue of Corynebacterium glucuronolyticum (C0VT35) [Corynebacteria]
Protein: C0VT35 - Putative uncharacterized protein - Corynebacterium glucuronolyticum ATCC 51867

1.B.41.1.5  PorB of 157 aas
Example: PorB of Corynebacterium efficiens [Actinobacteria]
Protein: Q8FQT0 - PorB protein - Corynebacterium efficiens (strain DSM 44549 / YS-314 / AJ 12310 / JCM 11189 / NBRC 100395) - 1 TMS

1.B.41.1.6  PorB homologue of 140 aas
Example: PorB of Corynebacterium lipophiloflavum [Actinobacteria]
Protein: C0XRQ2 - Putative uncharacterized protein - Corynebacterium lipophiloflavum DSM 44291